Relations of Homo sapiens SMPD2 in Comparative Toxicogenomics Database, through Pathway Commons
Pathway Commons computed the links between genes from records about chemicals. Many just mean that two genes share a chemical or a treatment in the cited papers.

SMPD2 changes the state of NFKB1 [PMID 9973483, 20518072]; PLAT [PMID 11107162, 20518072]; RELA [PMID 9973483, 20518072]; SERPINE1 [PMID 11107162, 20518072]; TP53 [PMID 20518072, 25195822].
SMPD2 controls production of ceramide [PMID 20518072].
SMPD2 is affected by 17beta-hydroxy-5alpha-androstan-3-one [PMID 29581250]; 27-Hydroxycholesterol [PMID 15261762]; N(alpha)-methyl-L-tryptophan [PMID 31054353]; NAD [PMID 20518072]; acrylamide [PMID 32763439]; all-trans-retinoic acid [PMID 33167477]; aristolochic acid A [PMID 33212167]; benzo[a]pyrene [PMID 27901495]; carmustine [PMID 15980968]; cisplatin [PMID 27392435]; perfluorononanoic acid [PMID 25812627]; perfluorooctane-1-sulfonic acid [PMID 25812627]; perfluorooctanoic acid [PMID 25812627]; sphingosine 1-phosphate [PMID 15741222]; sunitinib [PMID 31533062]; thalidomide; valproic acid [PMID 29154799].